Pathway figure: The proposed model for the pathways of glucocorticoid receptors
Paper: A Quantitative Study of Internal and External Interactions of Homodimeric Glucocorticoid Receptor Using Fluorescence Cross-Correlation Spectroscopy in a Live Cell. Manisha Tiwari, et al. Sci Rep. 2017;7:4336. PMC5489515, F8

Caption: The proposed model for the pathways of glucocorticoid receptors. (a) The dynamic monomer pathway: (i) hGRα is localized to the cytoplasm as a complex or in free form in the uninduced state. (ii) hGRα is activated after ligand binding. Activated hGRα in the cytoplasm is in equilibrium between a monomer and dimer (iii) but transport of dimeric hGRα is unclear. (iv) Activated monomer hGRα relocates into the nucleus and is in both the free state (v) and monomer form, which can bind to a GRE as an unstable complex (vi). (vii) hGRα further dimerizes in the nucleus. (viii) The preformed dimer of hGRα associates with the GRE and other transcription factors. The dimer and monomer are not only distributed in the cytoplasm but also in the nucleus even after ligand binding; however, transport of hGRα is carried out in the monomeric form of hGRα. The concentration of hGRα in the nucleus can be controlled by changing the Kd of hGRα and GRE in the nucleus. (b) The static dimer pathway: (i) hGRα is localized to the cytoplasm as a complex or in free form in the uninduced state. (ii) hGRα is activated after ligand binding. Activated hGRα exists in the cytoplasm as a dimer (iii). (iv) In the dimer form, hGRα is translocated. The preformed dimer (v) of hGRα associates with a GRE and transcription factors (vi). The dimer of hGRα is distributed in both the cytoplasm and nucleus, but the monomer is found only in the cytoplasm. hGRα is transported in the dimer form. The concentration of hGRα in the nucleus can be controlled by the activity and functions of the NPC. hGRα: human glucocorticoid receptor α, hsp90: heat shock protein 90, GREs: glucocorticoid response elements, NM: nuclear membrane, NPC: nuclear pore complex
